fatty acid β-oxidation VI (peroxisome) (part 1 of 2)

Organism: Homo sapiens
Source: HumanCyc 17.1

Steps (part 1 of 2):
1. coenzyme A + a 2,3,4-saturated fatty acid + ATP => diphosphate + a 2,3,4-saturated fatty acyl CoA + AMP (EC 6.2.1.3; ACYLCOASYN-RXN)
   enzyme: fatty acid-CoA ligase, encoded by ACSL1; evidence: experimental, PMID 10548543. Note: There are several long-chain-fatty-acid--CoA ligases, each with its own fatty acid specificity and tissue distribution. HS07766 is a well-characterized enzyme highly expressed in many tissues that exhibits a relatively broad fatty acid specificity. ACS3 is a different isozyme that preferentially utilizes myristate, arachidonate, and eicosapentaenoate. Although differing in substrate specificity, subcellular localization, and tissue distribution, all isozymes of this family convert free long-chain fatty acids into fatty acyl-CoA esters, and thereby play a key role in lipid biosynthesis and fatty acid degradation. long-chain-fatty-acid--CoA ligase 1 (also known as palmitoyl-CoA ligase), encoded by the HS07766 gene, is highly expressed in liver, heart, skeletal muscle, kidney and erythroid cells, and to a lesser extent in brain, lung, placenta and pancreas. It was shown to use several substrates, including palmitate, oleate and arachidonate [PMID 10548543, 8584017]. See long-chain-fatty-acid-CoA ligase 1 for the rat enzyme.
   enzyme: fatty acid-CoA ligase, encoded by SLC27A2; located in peroxisomal membrane; evidence: experimental, PMID 10198260. Note: This very long-chain acyl-CoA synthetase (VLCS) is a member of the VLCS/FATP protein family [PMID 10471116]. Analysis of the human recombinant enzyme revealed 82.4-82.6% amino acid sequence identity to the rat and mouse VLCS orthologs [PMID 10198260]. The murine ortholog was originally identified as a member of a highly homologous family of mammalian fatty acid transport proteins [PMID 9671728]. Northern blot analysis of multiple human tissues showed that the enzyme is expressed primarily in liver, with lower levels in kidney, placenta and pancreas. Expression was also demonstrated in brain, heart, skin fibroblasts and HepG2 cells using reverse transcription PCR. Its subcellular locations were found to be the endoplasmic reticulum and the peroxisomal membrane facing the matrix [PMID 10198260]. The recombinant human VLCS enzyme expressed in COS-1 cells was shown to activate very long chain, long chain, and branched chain fatty acids. In contrast, rat long-chain acyl-CoA synthetase (Acs1) did not activate very long chain fatty acids [PMID 10198260]. The enzyme was shown to utilize the 3-methyl branched chain fatty acid phytanate, the branched long chain fatty acid pristanate and the long chain fatty acid palmitate. It also utilized the very long chain fatty acid lignocerate [PMID 10198260]. Its use of (25R)-3α,7α,12α-trihydroxy-5β-cholestan-26-oate and (25R)-3α,7α-dihydroxy-5-β-cholestanate suggested a role in de novo bile acid biosynthesis [PMID 11980911].
   enzyme: Long-chain-fatty-acid--CoA ligase ACSBG1, encoded by ACSBG1
   enzyme: Long-chain-fatty-acid--CoA ligase 4, encoded by ACSL4
   enzyme: Long-chain-fatty-acid--CoA ligase 6, encoded by ACSL6
   enzyme: fatty-acid-Coenzyme A ligase, long-chain 6, gene not recorded
   enzyme: Long-chain-fatty-acid--CoA ligase 3, encoded by ACSL3
   enzyme: Long-chain-fatty-acid--CoA ligase 5, encoded by ACSL5
   enzyme: Long-chain-fatty-acid--CoA ligase ACSBG2, encoded by ACSBG2
2. a 2,3,4-saturated fatty acyl CoA + oxygen => a trans-2-enoyl-CoA + hydrogen peroxide (EC 1.3.3.6; RXN-11026)
   enzyme: branched chain fatty acyl-CoA oxidase, encoded by ACOX2; cofactors: FAD; located in peroxisome; evidence: experimental, PMID 8387517. Note: The subunit structure of this enzyme has not been reported. The FAD-dependent acyl-CoA oxidases ACOX1, ACOX2 and ACOX3 catalyze the initial desaturation step of the vertebrate peroxisomal β-oxidation cycle by introducing a 2-trans bond in the acyl-CoA substrate [PMID 17090698]. The FADH2 produced is reoxidized by dioxygen which results in the production of hydrogen peroxide. The hydrogen peroxide is detoxified by peroxisomal catalase. The three acyl-CoA oxidases differ in substrate specificity, biochemical properties and tissue distribution. ACOX3 is highly expressed in rat liver, but not in humans [PMID 8387517]. Mammalian ACOX enzymes belong to the acyl-CoA dehydrogenase/acyl-CoA oxidase superfamily (reviewed in [PMID 20558530]). In peroxisomes ACOX2 is used for the desaturation of 2-methyl branched substrates (such as pristanoyl-CoA) and bile acid intermediates in the first step of the β-oxidation cycle [PMID 8387517]. The entire β-oxidation cycle for 2-methyl branched substrates utilizes the enzyme products of genes ACOX2, MFP2 and SCPx. In addition, the α-methyl CoA racemase (EC 5.1.99.4) product of gene AMACR must first convert a substrate R methyl group to the S configuration before desaturation by ACOX2 can occur [PMID 11893780]. ACOX2 is also known to utilize very long chain fatty acids as substrates, with ACOX2, MFP2, and both ACAA1 and SCPx involved in the β-oxidation cycle. The long, or medium chain fatty acid products that are generated can be further degraded in mitochondria, or used for anabolic (eg. elongation) purposes in peroxisomes (reviewed in [PMID 20558530]). cDNA cloning revealed a C-terminal SKL sequence as a peroxisomal targeting signal. The deduced amino acid sequence showed more than 71% identity with the product of rat Acox2 and 45% identity with the product of human ACOX1. Northern blot analysis and enzyme activity measurements showed higher levels of expression in heart than in liver. Northern blots also suggested that the gene is transcribed in skeletal muscle and pancreas. Immunochemical analysis showed an absence of the enzyme in the livers of patients with Zellweger syndrome, a peroxisomal biogenesis disorder [PMID 8993592, 8943006].
   enzyme: fatty acyl-CoA oxidase, encoded by ACOX1; cofactors: FAD; located in peroxisome; evidence: experimental, PMID 17458872. Note: Coupled assays for acyl-CoA oxidases have been described [PMID 9053547]. The enzyme was active with a range of fatty acyl-CoA substrates from C6 to C24. Although isoform ACOX1a (SCOX-exon 3I) was active mainly with medium chain fatty acyl-CoAs, isoform ACOX1b (SCOX-exon 3II) was active with the entire range of substrates tested [PMID 17458872]. The FAD-dependent acyl-CoA oxidases ACOX1, ACOX2 and ACOX3 catalyze the initial desaturation step of the vertebrate peroxisomal β-oxidation cycle by introducing a 2-trans bond in the acyl-CoA substrate [PMID 17090698]. The FADH2 produced is reoxidized by dioxygen which results in the production of hydrogen peroxide. The hydrogen peroxide is detoxified by peroxisomal catalase. The three acyl-CoA oxidases differ in substrate specificity, biochemical properties and tissue distribution. ACOX3 is highly expressed in rat liver, but not in humans [PMID 8387517]. Mammalian ACOX enzymes belong to the acyl-CoA dehydrogenase/acyl-CoA oxidase superfamily (reviewed in [PMID 20558530]). Human ACOX1 deficiency (pseudoneonatal adrenoleukodystrophy, peroxisomal acyl-CoA oxidase deficiency), an inborn autosomal recessive error of peroxisomal fatty acid oxidation has been described [PMID 17458872, 8040306, 11815777, 7668838, 17603022]. ACOX1 is specific for the desaturation of straight chain CoA esters of fatty acids, dicarboxylic acids, xenobiotics, and prostaglandins. It is expressed in most tissues and two isoforms exist due to splicing of two alternatively used exons, referred to as ACOX1a (SCOX-exon 3I) and ACOX1b (SCOX-exon 3II) [PMID 17603022, 17458872, 17090698]. ACOX1 is also involved in the formation (retroconversion) of polyunsaturated fatty acids from essential fatty acid precursors (reviewed in [PMID 20558530]). Human ACOX1 has been cloned and expressed in human skin fibroblasts using a vaccinia virus vector [PMID 8117268]. It was also cloned and expressed in SF9 insect cells using a baculovirus vector. It was found to be synthesized as a 72 kDa precursor (component A) that is proteolytically processed into 51 kDa (component B) and 21 kDa (component C) products. Active enzyme was demonstrated by co-infection of the insect cells with the 51 kDa and 21 kDa components which formed a heterodimer. The individual B and C components were inactive [PMID 7876265]. Rat ACOX1 was also shown to be synthesized as a 72 kDa precursor that is processed by protease TYNSD1 into a N-terminal 50 kDa subunit nt B) and a C-terminal 22 kDa subunit. These components formed a hetero-oligomer [PMID 7400120, 17255948]. The crystal structure of the rat b isoform has been solved [PMID 11872165]. Mouse model studies have shown that disruption of the ACOX gene results in hepatocellular and hepatic peroxisomal alterations [PMID 8798738].
3. H2O + a trans-2-enoyl-CoA <=> a (3R)-3-hydroxyacyl-CoA (EC 4.2.1.119; RXN-7699)
   enzyme: enoyl-CoA hydratase, encoded by HSD17B4; evidence: experimental, PMID 9089413, 8902629. Note: Two multifunctional proteins (MFPs) are involved in the second and third steps of peroxisomal fatty acid β-oxidation. One is MFP-1 the product of gene HS03720, and the other is MFP-2 the product of gene HS05792 (note the synonyms above). Both proteins have reversible 2E-enoyl-CoA (trans-2-enoyl-CoA) hydratase activity and 3-hydroxyacyl-CoA dehydrogenase activity, but the two enzymes differ in stereospecificity. The 2-enoyl-CoA hydratase activity of MFP-1 stereospecifically forms S-hydroxyacyl-CoA intermediates from trans-2-enoyl-CoAs, whereas the 2-enoyl-CoA hydratase activity of MFP-2 stereospecifically forms R-hydroxyacyl-CoA intermediates [PMID 22864515] (see pathway fatty acid β-oxidation VI (peroxisome)). MFP-2 has a role in the metabolism of α-methyl branched fatty acids such as pristanate and bile acid intermediates (reviewed in [PMID 20558530]). The MFP-2 protein is a homodimer of two 79 kDa subunits [PMID 8902629, 9089413]. The subunit can be divided into three domains. The N-terminal domain (amino acid residues 1-254) has 3R-hydroxyacyl-CoA dehydrogenase activity, the central domain (residues 336-603) has 2E-enoyl-CoA hydratase activity, and the C-terminal domain (residues 612-731) is 39% identical to human sterol carrier protein 2 (see HS03991). The function of the latter domain remains uncertain (in [PMID 16385454] and reviewed in [PMID 16766224]). Mutations in gene HS05792 cause D-bifunctional protein (DBP, MFP-2) deficiency, an autosomal recessive disorder of peroxisomal fatty acid β-oxidation. Three types of DBP deficiency have been identified in which the hydratase, dehydrogenase, or both activities are affected. A fourth type has more recently been proposed [PMID 23181892]. The major metabolic consequences of DBP deficiency are accumulation of very-long-chain fatty acids, α-methyl branched chain fatty acids (eg. pristanate), and bile acid intermediates such as (25R)-3α,7α,12α-trihydroxy-5β-cholestan-26-oate (in [PMID 16385454]). In some causes such mutations may also cause Perrault syndrome [PMID 20673864]. A knockout mouse model of DBP deficiency resulted in only a partial phenocopy of the human disease (reviewed in [PMID 16766224]. MFP-2 (DBP) mRNA is expressed in many tissues with highest levels in liver, heart, prostate and testes [PMID 7487879]. DBP contains a peroxisomal targeting signal I. There is evidence for incomplete proteolytic processing of the polypeptide which varies among species and tissues. In lysates of human skin fibroblasts the 79 kDa subunit was cleaved into a 35 kDa hydroxyacyl-CoA dehydrogenase domain and a 45-kDa hydratase-sterol carrier protein 2-like domain, although cleavage was not necessary for activity [PMID 10400999]. The crystal structure of the human MFP-2 2-enoyl-CoA hydratase domain has been determined at 3.0 Å resolution [PMID 15644212] and the liganded human sterol carrier protein 2-like domain at 1.75 Å resolution [PMID 11700068]. The crystal structure of the rat (3R)-hydroxyacyl-CoA dehydrogenase domain has been determined at 2.38 Å resolution [PMID 12517343]. Both the amino acid sequence and the structure of this multifunctional protein differ from that of the MFP-1 product of gene HS03720 (reviewed in [PMID 16766224]). Site-directed mutagenesis studies have explored structure-function relationships of MFP-2 [PMID 22864515, 10671535]. Human MFP-2 also has a relatively lower 17β-hydroxysteroid dehydrogenase activity [PMID 7487879], as do the rat [PMID 8902629, 8856068, 9003397] and porcine [PMID 8621399, 10343282] enzymes, although the physiological role of this activity is uncertain (reviewed in [PMID 16766224]. The human [PMID 8902629] and rat [PMID 7929456] MFP-2 proteins have been localized to peroxisomes. MFP-2 has a role in bile acid biosynthesis [PMID 15769750], the β-oxidation of long chain dicarboxylic acids [PMID 15060085], and may also be important for the breakdown of very long chain fatty acids [PMID 10748062] and for formation of unsaturated fatty acids [PMID 11500517].
4. a (3R)-3-hydroxyacyl-CoA + NAD+ => a 3-oxoacyl-CoA + H+ + NADH (EC 1.1.1.-; RXN66-485)
   enzyme: 3R-hydroxyacyl-CoA dehydrogenase, encoded by HSD17B4; evidence: experimental, PMID 9089413. Note: The reversibility of this reaction was demonstrated for the rat enzyme [PMID 8902630]. Two multifunctional proteins (MFPs) are involved in the second and third steps of peroxisomal fatty acid β-oxidation. One is MFP-1 the product of gene HS03720, and the other is MFP-2 the product of gene HS05792 (note the synonyms above). Both proteins have reversible 2E-enoyl-CoA (trans-2-enoyl-CoA) hydratase activity and 3-hydroxyacyl-CoA dehydrogenase activity, but the two enzymes differ in stereospecificity. The 2-enoyl-CoA hydratase activity of MFP-1 stereospecifically forms S-hydroxyacyl-CoA intermediates from trans-2-enoyl-CoAs, whereas the 2-enoyl-CoA hydratase activity of MFP-2 stereospecifically forms R-hydroxyacyl-CoA intermediates [PMID 22864515] (see pathway fatty acid β-oxidation VI (peroxisome)). MFP-2 has a role in the metabolism of α-methyl branched fatty acids such as pristanate and bile acid intermediates (reviewed in [PMID 20558530]). The MFP-2 protein is a homodimer of two 79 kDa subunits [PMID 8902629, 9089413]. The subunit can be divided into three domains. The N-terminal domain (amino acid residues 1-254) has 3R-hydroxyacyl-CoA dehydrogenase activity, the central domain (residues 336-603) has 2E-enoyl-CoA hydratase activity, and the C-terminal domain (residues 612-731) is 39% identical to human sterol carrier protein 2 (see HS03991). The function of the latter domain remains uncertain (in [PMID 16385454] and reviewed in [PMID 16766224]). Mutations in gene HS05792 cause D-bifunctional protein (DBP, MFP-2) deficiency, an autosomal recessive disorder of peroxisomal fatty acid β-oxidation. Three types of DBP deficiency have been identified in which the hydratase, dehydrogenase, or both activities are affected. A fourth type has more recently been proposed [PMID 23181892]. The major metabolic consequences of DBP deficiency are accumulation of very-long-chain fatty acids, α-methyl branched chain fatty acids (eg. pristanate), and bile acid intermediates such as (25R)-3α,7α,12α-trihydroxy-5β-cholestan-26-oate (in [PMID 16385454]). In some causes such mutations may also cause Perrault syndrome [PMID 20673864]. A knockout mouse model of DBP deficiency resulted in only a partial phenocopy of the human disease (reviewed in [PMID 16766224]. MFP-2 (DBP) mRNA is expressed in many tissues with highest levels in liver, heart, prostate and testes [PMID 7487879]. DBP contains a peroxisomal targeting signal I. There is evidence for incomplete proteolytic processing of the polypeptide which varies among species and tissues. In lysates of human skin fibroblasts the 79 kDa subunit was cleaved into a 35 kDa hydroxyacyl-CoA dehydrogenase domain and a 45-kDa hydratase-sterol carrier protein 2-like domain, although cleavage was not necessary for activity [PMID 10400999]. The crystal structure of the human MFP-2 2-enoyl-CoA hydratase domain has been determined at 3.0 Å resolution [PMID 15644212] and the liganded human sterol carrier protein 2-like domain at 1.75 Å resolution [PMID 11700068]. The crystal structure of the rat (3R)-hydroxyacyl-CoA dehydrogenase domain has been determined at 2.38 Å resolution [PMID 12517343]. Both the amino acid sequence and the structure of this multifunctional protein differ from that of the MFP-1 product of gene HS03720 (reviewed in [PMID 16766224]). Site-directed mutagenesis studies have explored structure-function relationships of MFP-2 [PMID 22864515, 10671535]. Human MFP-2 also has a relatively lower 17β-hydroxysteroid dehydrogenase activity [PMID 7487879], as do the rat [PMID 8902629, 8856068, 9003397] and porcine [PMID 8621399, 10343282] enzymes, although the physiological role of this activity is uncertain (reviewed in [PMID 16766224]. The human [PMID 8902629] and rat [PMID 7929456] MFP-2 proteins have been localized to peroxisomes. MFP-2 has a role in bile acid biosynthesis [PMID 15769750], the β-oxidation of long chain dicarboxylic acids [PMID 15060085], and may also be important for the breakdown of very long chain fatty acids [PMID 10748062] and for formation of unsaturated fatty acids [PMID 11500517].

Identifier: PWY66-391
Pathway class: Fatty Acid Degradation
Evidence: experimental
References: PMID 20558530, 21683154

Summary:
General Background The major site for fatty acid β-oxidation in animal cells is the mitochondrion, although partial β-oxidation has also been shown to occur in peroxisomes. Although the same sequential cleavage chemistry is used in both organelles, the gene products utilized are different. In contrast, in plant cells the major sites for fatty acid β-oxidation are the peroxisome and the glyoxysome (a specialized peroxisome found only in germinating seeds). The mitochondrion is also active, but is most likely responsible only for degradation of branched-chain fatty acids (see MetaCyc pathway fatty acid β-oxidation II (plant peroxisome)). In most fungi β-oxidation is a peroxisomal process. Another species difference lies in the structure of the enzymes. In animal mitochondria, after initial metabolism of long chain acyl-CoAs by membrane-bound enzymes, medium and short chain acyl-CoAs are metabolized in the matrix by separate soluble enzymes. In contrast, plant and animal peroxisomes and plant glyoxysomes contain multifunctional proteins (MFPs) that catalyze multiple steps of the pathway. Plant MFPs appear to have S stereospecificity, whereas the fungal counterparts are R stereospecific. Mammals contain two distinct MFPs, one with S and the other with R stereospecificity (reviewed in [PMID 17434787, 17028011, 20558530, 20195903]). The main biochemical difference between the animal mitochondrial and bacterial β-oxidation pathway (see fatty acid β-oxidation I) and the plant and animal peroxisomal counterpart lies in the first step, which converts an acyl-CoA to a (2E)-2-enoyl-CoA. In bacteria or animal mitochondria, this reaction is catalyzed by acyl-CoA dehydrogenase. The electrons removed by the oxidation pass through the respiratory chain to oxygen, generating water as the final product. In plant and animal peroxisomes, this reaction is catalyzed by acyl-DoA oxidase. The electrons pass directly to oxygen and produce hydrogen peroxide, which is immediately cleaved by peroxisomal catalase (reviewed in [PMID 20558530, 21683154, 11755682, 17028011]). About This Pathway In β-oxidation an acyl-CoA chain is cleaved between carbons 2 and 3 producing a chain-shortened acyl-CoA, and either acetyl-CoA or propionyl-CoA, depending upon substrate structure. The peroxisomal β-oxidation cycle comprises four activities: acyl-CoA oxidase, enoyl-CoA hydratase, 3-hydroxyacyl-CoA dehydrogenase, and 3-ketoacyl-CoA thiolase. The main intermediates produced in the pathway are 2E-enoyl-CoA (trans-2-enoyl-CoA), a chiral 3-hydroxyacyl-CoA, and 3-ketoacyl-CoA. Humans and other mammals utilize peroxisomal β-oxidation in the metabolism of a variety of compounds including α-methyl branched fatty acids (eg. pristanate), bile acid intermediates, saturated and unsaturated fatty acids (very long chain, long chain and medium chain), dicarboxylic fatty acids, xenobiotics, epoxy-fatty acids, polyenoic acids, and eicosanoids. The enzymes utilized in this pathway may differ depending upon the chain length, substituents, and chain structure of the acyl-CoA substrate. If an initial acyl-CoA substrate contains a 2R-methyl branch, it must be converted to the 2S configuration by α-methylacyl-CoA racemase (EC 5.1.99.4) encoded by gene AMACR before desaturation by acyl-CoA oxidase (see pathway fatty acid α-oxidation II) (reviewed in [PMID 20558530, 21683154, 17028011]). The mammalian FAD-dependent acyl-CoA oxidases ACOX1, ACOX2 and ACOX3 catalyze the initial desaturation step of the peroxisomal β-oxidation cycle by introducing a 2-trans bond in the acyl-CoA substrate. The FADH2 produced is reoxidized by dioxygen. The three acyl-CoA oxidases differ in substrate specificity, biochemical properties and tissue distribution. ACOX3 is highly expressed in rat liver, but not in humans [PMID 8387517]. Multifunctional proteins (MFPs) are involved in the second and third steps of peroxisomal fatty acid β-oxidation. Mammals contain two distinct MFPs, one with S and the other with R stereospecificity. The mammalian trans-2-enoyl-CoA (2E-enoyl-CoA) hydratase activity of MFP-1 (the product of human gene HS03720) stereospecifically produces 3S-hydroxyacyl-CoAs, whereas that of MFP-2 (the product of human gene HS05792) stereospecifically produces 3R-hydroxyacyl-CoAs. If a substrate contains a 2-methyl branch (eg. pristanate) MFP-1 produces the 3S,2S isomer of 3-hydroxy-2-methylacyl-CoA, whereas MFP-2 produces the 3R,2R isomer. The 3S,2S isomer can be converted to the 3S,2R-isomer via α-methylacyl-CoA racemase [PMID 9230115, 22864515]. The 3-hydroxyacyl-CoA dehydrogenase activities of MFP-1 and MFP-2 oxidize the 3-hydroxyacyl-CoAs to 3-ketoacyl-CoAs. The MFP-1 dehydrogenase activity utilizes only the 3S isomer of straight chain hydroxyacyl-CoAs. In the case of 2-methyl branched chain substrates, MFP-1 cannot utilize the 3S,2S isomer produced by its hydratase activity, but it can utilize the 3S,2R isomer produced by α-methylacyl-CoA racemase. MFP-2 can utilize the R (or 3R,2R) isomer produced by its hydratase activity (reviewed in [PMID 16766224]). The fourth step involves the thiolytic cleavage of a 3-oxoacyl-CoA to acetyl-CoA and an acyl-CoA that has been shortened by two carbon atoms (n-2). It can be catalyzed by enzymes encoded by either gene ACAA1 or gene SCPx. The latter enzyme participates in the cleavage of substrates containing 2-methyl branches such as pristanate, or bile acid intermidiates (reviewed in [PMID 17028011]). After several rounds of peroxisomal β-oxidation the products are shuttled into mitochondria and undergo further rounds of β-oxidation by either carnitine-dependent or carnitine-independent routes. These routes are tissue-dependent (reviewed in [PMID 21683154]) (see pathway fatty acid β-oxidation I).
